Organism: Mus musculus
Source: miRTarBase
Content: experimentally tested microRNA to target interactions; genes are those of the organism named

Weak evidence from HITS-CLIP聽, PMID 24038734 (1):
- Gli2 (GLI-Kruppel family member GLI2)

microRNA: hsa-miR-92a-2-5p
